Grb2-Sos complex, Fc receptor gamma-R1 stimulated

Organism: Homo sapiens

Subunits:
Growth factor receptor-bound protein 2 (GRB2, UniProt P62993). Isoform GRB3-3 does not bind to phosphorylated epidermal growth factor receptor (EGFR) but inhibits EGF-induced transactivation of a RAS-responsive element. Isoform GRB3-3 acts as a dominant negative protein over GRB2 and by suppressing proliferative signals, may trigger active programmed cell death
Son of sevenless homolog 1 (SOS1, UniProt Q07889). Promotes the exchange of Ras-bound GDP by GTP